Type: protein
Organism: Homo sapiens

Curated causal relations that act on it:
1. ZNF202 (Zinc finger protein 202) represses the expression of [this protein] by transcriptional regulation (indirect).
  Evidence (PMID 22419172; Homo sapiens): Here, we describe the first dystroglycanopathy patient carrying an alteration in the promoter region of the [this protein] gene (protein O-mannose β-1,2-N-acetylglucosaminyltransferase 1), which involves a homozygous 9-bp duplication (-83_-75dup). Analysis of the downstream effects of this mutation revealed a decrease in the expression of [this protein] mRNA and protein because of negative regulation of the [this protein] promoter by the transcription factor ZNF202 (zinc-finger protein 202).

Regulated entity: POMGNT1
Identifier: Q8WZA1
Protein name: Protein O-linked-mannose beta-1,2-N-acetylglucosaminyltransferase 1